tbcd (ZFIN:ZDB-GENE-060823-1)
GO-CAM causal activity model. Organism: Danio rerio.

Annotated activities:
- tbcd acts causally upstream of or within retina layer formation [mutant phenotype: PMID 27807845]
- tbcd acts causally upstream of or within brain development [mutant phenotype: PMID 27807845]